Reaction: H2O + (R)-S-Mandeloylglutathione <-> Reduced glutathione + (R)-Mandelate (SABIO-RK)

Arabidopsis thaliana: hydroxyacylglutathione hydrolase (EC 3.1.2.6), GLX2-2 (O24496). Source: Molecular cloning and characterization of the thiolesterase glyoxalase II from Arabidopsis thaliana (PMID 9065762).
  - (R)-S-Mandeloylglutathione + H2O => (R)-Mandelate + Reduced glutathione; tissue leaf; rate law Michaelis-Menten; recombinant; pH 7.1, 37 °C; concentration(unknown compound) 5e-06 mg/ml, Km((R)-S-Mandeloylglutathione) 9e-06 ± 1e-06 M, kcat/Km((R)-S-Mandeloylglutathione) 8.8e+06 M^-1 s^-1, kcat 74 ± 5 s^-1, concentration((R)-S-Mandeloylglutathione) 1e-06 to 6e-05 M
Homo sapiens: hydroxyacylglutathione hydrolase (EC 3.1.2.6), HAGH (Q16775). Source: Purification and characterisation of glyoxalase II from human red blood cells (PMID 8504817).
  - (R)-S-Mandeloylglutathione + H2O => (R)-Mandelate + Reduced glutathione; tissue erythrocyte; rate law Michaelis-Menten; pH 7.4, 37 °C; kcat 183 ± 14 s^-1, kcat/Km((R)-S-Mandeloylglutathione) 8.4e+06 ± 7e+05 M^-1 s^-1, concentration(unknown compound) 6e-06 mg/ml, concentration((R)-S-Mandeloylglutathione) 1e-05 to 0.0005 M, Km((R)-S-Mandeloylglutathione) 2.18e-05 ± 9e-07 M
Homo sapiens: hydroxyacylglutathione hydrolase (EC 3.1.2.6), HAGH (Q16775). Source: Molecular cloning, heterologous expression, and characterization of human glyoxalase II (PMID 8550579).
  - (R)-S-Mandeloylglutathione + H2O => (R)-Mandelate + Reduced glutathione; tissue liver; recombinant; pH 7.2, 37 °C; kcat/Km((R)-S-Mandeloylglutathione) 6.9e+06 M^-1 s^-1, concentration((R)-S-Mandeloylglutathione) 5.2e-07 to 0.00052 M, kcat 201 s^-1, concentration(unknown compound) 7.4e-06 to 0.00015 mg/ml, Km((R)-S-Mandeloylglutathione) 2.9e-05 M
  - H2O + (R)-S-Mandeloylglutathione => Reduced glutathione + (R)-Mandelate; tissue erythrocyte; pH 7.2, 37 °C; concentration((R)-S-Mandeloylglutathione) 5.2e-07 to 0.00052 M, Km((R)-S-Mandeloylglutathione) 2.6e-05 M, kcat/Km((R)-S-Mandeloylglutathione) 7.2e+06 M^-1 s^-1, concentration(unknown compound) 7.4e-06 to 0.00015 mg/ml, kcat 188 s^-1
Rattus norvegicus: hydroxyacylglutathione hydrolase (EC 3.1.2.6).
  - H2O + (R)-S-Mandeloylglutathione => (R)-Mandelate + Reduced glutathione; rate law Michaelis-Menten; pH 7.4, 25 °C; Km((R)-S-Mandeloylglutathione) 0.014 M, kcat 5.667 s^-1, kcat/Km((R)-S-Mandeloylglutathione) 4e+05 M^-1 s^-1
Saccharomyces cerevisiae: hydroxyacylglutathione hydrolase (EC 3.1.2.6), GLO2 (Q05584).
  - H2O + (R)-S-Mandeloylglutathione => Reduced glutathione + (R)-Mandelate; recombinant; pH 7.5, 37 °C; Km((R)-S-Mandeloylglutathione) 1.66e-05 M, kcat/Km((R)-S-Mandeloylglutathione) 2.2e+06 M^-1 s^-1, kcat 35.1 s^-1, concentration((R)-S-Mandeloylglutathione) 1e-06 to 0.00012 M, concentration(unknown compound) 0.0001 to 0.0002 mg/ml
  - H2O + (R)-S-Mandeloylglutathione => (R)-Mandelate + Reduced glutathione; pH 7.5, 37 °C; Km((R)-S-Mandeloylglutathione) 2.25e-05 M, concentration((R)-S-Mandeloylglutathione) 1e-06 to 0.00012 M, concentration(unknown compound) 0.0001 to 0.0002 mg/ml
Saccharomyces cerevisiae: hydroxyacylglutathione hydrolase (EC 3.1.2.6), GLO4 (Q12320).
  - (R)-S-Mandeloylglutathione + H2O => (R)-Mandelate + Reduced glutathione; recombinant; pH 7.5, 37 °C; kcat/Km((R)-S-Mandeloylglutathione) 7.1e+05 M^-1 s^-1, kcat 25.8 s^-1, concentration(unknown compound) 0.0001 to 0.0002 mg/ml, concentration((R)-S-Mandeloylglutathione) 1e-06 to 0.00012 M, Km((R)-S-Mandeloylglutathione) 3.65e-05 M
  - (R)-S-Mandeloylglutathione + H2O => Reduced glutathione + (R)-Mandelate; pH 7.5, 37 °C; Km((R)-S-Mandeloylglutathione) 2.56e-05 M, concentration((R)-S-Mandeloylglutathione) 1e-06 to 0.00012 M, concentration(unknown compound) 0.0001 to 0.0002 mg/ml, kcat 38.1 s^-1, kcat/Km((R)-S-Mandeloylglutathione) 1.49e+06 M^-1 s^-1